Organism: Homo sapiens
Source: miRTarBase
Content: experimentally tested microRNA to target interactions; genes are those of the organism named

Repressed targets with strong evidence (1):
- TRAF2 (TNF receptor associated factor 2): Luciferase reporter assay, Western blotting, qRT-PCR, ELISA, RNA pull down assay (site CUGGGGG); PMID 37614428

microRNA: miR‑361‑3p
